Il6st (MGI:MGI:96560)
Organism: Mus musculus
Type: Gene Ontology causal activity model

Annotated activities:
- Il6st acts causally upstream of or within cytokine-mediated signaling pathway (occurs in pro-B cell) [direct assay: PMID 7957045]
- Il6st acts causally upstream of or within regulation of Notch signaling pathway [direct assay: PMID 12629177]
- Il6st acts causally upstream of or within positive regulation of cell population proliferation [genetic interaction: PMID 15051883]
- Il6st acts causally upstream of or within signal transduction [direct assay: PMID 12147685]
- Il6st acts causally upstream of or within glycogen metabolic process [mutant phenotype: PMID 10205167]
- Il6st acts causally upstream of or within positive regulation of astrocyte differentiation [mutant phenotype: PMID 10486560]
- Il6st has protein binding; input Lifr; occurs in uterus [physical interaction: PMID 16452727]
Other statements:
- Il6st (contributes to interleukin-11 binding) [direct assay: PMID 7957045]
- Il6st (contributes to interleukin-11 receptor activity (occurs in pro-B cell)) [direct assay: PMID 7957045]
- Il6st (located in cell body (part of Bergmann glial cell)) [direct assay: PMID 10989258]
- Il6st (located in dendrite (part of Purkinje cell)) [direct assay: PMID 10989258]
- Il6st (located in external side of plasma membrane (part of submandibular gland primordium)) [direct assay: PMID 11275690]
- Il6st (located in neuronal cell body (part of Purkinje cell)) [direct assay: PMID 10989258]